3,17-didehydrostemmadenine reductase
Rhea reaction RHEA:58560

Enzyme classification: EC 1.5.1.56, 3,17-didehydrostemmadenine reductase
Equation: 17-dehydrostemmadenine + NADP(+) = 3,17-didehydrostemmadenine + NADPH
Left side:
- 17-dehydrostemmadenine [methyl (1S,2S,16E)-16-ethylidene-2-formyl-4,14-diazatetracyclo[12.2.2.03,11.05,10]octadeca-3(11),5(10),6,8-tetraene-2-carboxylate]: CHEBI:142667; formula C21H24N2O3, charge 0; SMILES C/C=C1/CN2CCc3c([nH]c4ccccc34)[C@@](C=O)(C(=O)OC)[C@H]1CC2
- NADP(+) [NADP(3−)]: CHEBI:58349; formula C21H25N7O17P3, charge -3; SMILES NC(=O)c1ccc[n+]([C@@H]2O[C@H](COP(=O)([O-])OP(=O)([O-])OC[C@H]3O[C@@H](n4cnc5c(N)ncnc54)[C@H](OP(=O)([O-])[O-])[C@@H]3O)[C@@H](O)[C@H]2O)c1
Right side:
- 3,17-didehydrostemmadenine [intermediate I]: CHEBI:142668; formula C21H23N2O3, charge 1; SMILES C/C=C1/C[N+]2=CC[C@@H]1[C@](C=O)(C(=O)OC)c1[nH]c3ccccc3c1CC2
- NADPH [NADPH(4−)]: CHEBI:57783; formula C21H26N7O17P3, charge -4; SMILES NC(=O)C1=CN([C@@H]2O[C@H](COP(=O)([O-])OP(=O)([O-])OC[C@H]3O[C@@H](n4cnc5c(N)ncnc54)[C@H](OP(=O)([O-])[O-])[C@@H]3O)[C@@H](O)[C@H]2O)C=CC1
Reaction SMILES (left to right): [H][C@@]12CCN(CC/C3=C(\NC4=C3C=CC=C4)[C@@]1(C=O)C(=O)OC)C/C2=C/C.NC(=O)C1=CC=C[N+]([C@@H]2O[C@H](COP(=O)([O-])OP(=O)([O-])OC[C@H]3O[C@@H](N4C=NC5=C4N=CN=C5N)[C@H](OP(=O)([O-])[O-])[C@@H]3O)[C@@H](O)[C@H]2O)=C1>>[H][C@@]12CC=[N+](CC/C3=C(\NC4=C3C=CC=C4)[C@@]1(C=O)C(=O)OC)C/C2=C/C.NC(=O)C1=CN([C@@H]2O[C@H](COP(=O)([O-])OP(=O)([O-])OC[C@H]3O[C@@H](N4C=NC5=C4N=CN=C5N)[C@H](OP(=O)([O-])[O-])[C@@H]3O)[C@@H](O)[C@H]2O)C=CC1
Status: approved, chemically balanced.
Cross-references: MetaCyc RXN-19984; KEGG R13348

Enzymes curated in Swiss-Prot (1 proteins, 1 organisms):
- Catharanthus roseus (Madagascar periwinkle) (Vinca rosea): Redox1, Protein REDOX 1 (A0A2P1GIW4; physiological direction right-to-left; experimental; PMID:29511102)

Literature: PMID:29511102
